3β-hydroxysesquiterpene lactone biosynthesis

Organisms with evidence: Tanacetum parthenium
Source: PlantCyc 17.0

Reaction steps:
1. (+)-costunolide (12,6α) + a reduced [NADPH-hemoprotein reductase] + dioxygen => parthenolide + an oxidized [NADPH-hemoprotein reductase] + H2O (EC 1.14.14; RXN-15531)
   enzyme: parthenolide synthase [Tanacetum parthenium], encoded by CYP71CA1; evidence: PMID 24704560. Note: A homology-based PCR cloning strategy was used to clone a parthenolide synthase (CYP71CA1) obtained from a cDNA library of glandular trichomes of Tanacetum parthenium utilizing sequence alignments of published plant sesquiterpenoid synthases. The identified ORF was cloned into yeast, recombinant expressed and the microsomes tested for parthenolide synthase activity. When the yeast microsomes expressing CYP71CA1 were incubated with (+)-costunolide the formation of parthenolide through epoxidation of the C4-C5 double bond was observed confirming the molecular function of CYP71CA1 as parthenolide synthase. The reconstitution of the parthenolide biosynthesis was also demonstrated by transient expression of germacrene A synthase, germacrene A oxidase, costunolide synthase and CYP71CA1 in Nicotiana benthamiana. When the availability of the precursor (2E,6E)-farnesyl diphosphate was boosted by adding a Arabidopsis thaliana 3-hydroxy-3-methylglutaryl-CoA reductase (AtHMGR) parthenolide and conjugates thereof, i.e. parthenolide-cysteine and parthenolide-glutathione could be detected. Free parthenolide was only found in traces because of the fast conversion to the parthenolide conjugates in the Nicotiana benthamiana system which combined 90% of the parthenolide compounds. However, parthenolide was found in its free form to 95% in yeast.
2. parthenolide + a reduced [NADPH-hemoprotein reductase] + dioxygen => 3β-hydroxyparthenolide + an oxidized [NADPH-hemoprotein reductase] + H2O (EC 1.14.14; RXN-15532)
   enzyme: parthenolide 3β-hydroxylase [Tanacetum parthenium], encoded by CYP71CB1; evidence: PMID 24704560. Note: A homology-based PCR cloning strategy was used to clone a sesquiterpenoid 3β-hydroxylase (CYP71CB1) obtained from a cDNA library of glandular trichomes of Tanacetum parthenium utilizing sequence alignments of published plant sesquiterpenoid hydroxylases. The identified ORF was cloned into yeast, recombinant expressed and the microsomes tested for sesquiterpenoid 3β-hydroxylase activity. When the yeast microsomes expressing CYP71CB1 were incubated with (+)-costunolide the formation of 3β-hydroxycostunolide was observed. In case of incubating the yeast microsomes with parthenolide the corresponding 3β-hydroxylated derivative 3β-hydroxyparthenolide was obtained confirming the molecular function of CYP71CB1 as parthenolide/costunolide 3β-hydroxylase. Both products 3β-hydroxycostunolide and 3β-hydroxyparthenolide have been shown to naturally occur in Tanacetum parthenium.
3. (+)-costunolide (12,6α) + a reduced [NADPH-hemoprotein reductase] + dioxygen => 3β-hydroxycostunolide + an oxidized [NADPH-hemoprotein reductase] + H2O (EC 1.14.14; RXN-15533)
   enzyme: costunolide 3β-hydroxylase [Tanacetum parthenium], encoded by CYP71CB1; evidence: PMID 24704560. Note: A homology-based PCR cloning strategy was used to clone a sesquiterpenoid 3β-hydroxylase (CYP71CB1) obtained from a cDNA library of glandular trichomes of Tanacetum parthenium utilizing sequence alignments of published plant sesquiterpenoid hydroxylases. The identified ORF was cloned into yeast, recombinant expressed and the microsomes tested for sesquiterpenoid 3β-hydroxylase activity. When the yeast microsomes expressing CYP71CB1 were incubated with (+)-costunolide the formation of 3β-hydroxycostunolide was observed. In case of incubating the yeast microsomes with parthenolide the corresponding 3β-hydroxylated derivative 3β-hydroxyparthenolide was obtained confirming the molecular function of CYP71CB1 as parthenolide/costunolide 3β-hydroxylase. Both products 3β-hydroxycostunolide and 3β-hydroxyparthenolide have been shown to naturally occur in Tanacetum parthenium.

Genes (2): CYP71CA1, CYP71CB1

Identifier: PWY-7497
Pathway class: Sesquiterpene Lactone Biosynthesis
Linked pathways: (+)-costunolide (12,6α) -> costunolide biosynthesis
Expected taxonomic range: Viridiplantae
References: PMID 22096324, 22797176, 9013864, 21620424, 24704560, 21858047

Summary:
Parthenolide and hydroxylated derivatives thereof are the main sesquiterpene lactones found in Tanacetum parthenium (feverfew), a medicinal plant with a long history in traditional and folk medicine [PMID 22096324]. Sesquiterpene lactones constitute a class of the terpenoids with more than 4000 compounds, many of them known to display various anti-flammatory and anticancer activities [PMID 22797176]. Feverfew has been used in folk medicine as treatment against fever, migraine, infertility, asthma and all kinds of allergies [PMID 22096324]. In modern medicine parthenolide, the principal sesquiterpene lactone in feverfew, is valued because of its promise as anticancer and anti-inflammatory drug. It has been shown in experiments that parthenolide efficiently inhibits NF-κB, a transcription factor which triggers the inflammatory response and is involved in general immune reactions as activator of various anti-inflammatory agents [PMID 9013864, 22797176]. The highest amounts of parthenolide are found in flowers of Tanacetum parthenium and it has been shown that its biosynthesis varies and is influenced by genetical, developmental and spatial factors. The sequiterpene lactone (+)-costunolide is considered as the immediate precursor for the formation of parthenolide. Indeed, all genes and respective enzymes required for the biosynthesis of parthenolide via (+)-costunolide have been identified and characterized in feverfew. The three enzymes involved in the (+)-costunolide biosynthetic pathway, i.e. germacrene A synthase, germacrene A oxidase and costunolide synthase have been shown to function in glandular trichomes of Tanacetum parthenium (see costunolide biosynthesis) forming the final product of the pathway, i.e. (+)-costunolide [PMID 21620424, 24704560]. The substrate specificity and molecular function of the enzymes have been demonstrated in vitro and though transient heterologous expressed genes in the host plant Nicotiana benthamiana [PMID 21858047]. The Cytochrome P450 dependent parthenolide synthase catalyzing the epoxidation of the C4-C5 double bond in (+)-costunolide and forming parthenolide has also been identified in feverfew and its catalytic activity determined. In addition, another Cytochrome P450 dependent oxygenase responsible for the 3β-hydroxylation of both (+)-costunolide and parthenolide, i.e. 3β-hydroxycostunolide and 3β-hydroxyparthenolide was characterized [PMID 24704560]. The existence of the pathway was also demonstrated in Nicotiana benthamiana plants transiently expressing all four genes identified for parthenolide biosynthesis. However, parthenolide in this system was fast converted to conjugates such as parthenolide-cysteine and parthenolide-glutathione. Interestingly, these conjugates were quite efficient against colon cancer cells and so were the 3β-hydroxy derivatives of (+)-costunolide and parthenolide. Although not as efficient as parthenolide the respective conjugates and 3β-derivatives had a better water solubility which would improve the physico-chemical properties of a potential drug [PMID 24704560].
